EC 1.11.1.2: NADPH peroxidase

Reaction catalysed:
- H2O2 + NADPH + H(+) = NADP(+) + 2 H2O
Class: Oxidoreductases (EC 1.-.-.-) > Acting on a peroxide as acceptor (EC 1.11.-.-) > Peroxidases (EC 1.11.1.-)
Rhea reactions: H2O2 + NADPH + H(+) = NADP(+) + 2 H2O (RHEA:15173)
Cofactors recorded on its proteins: FAD (6)

Swiss-Prot proteins (6 in 6 organisms):
- Bos taurus (Bovine): TXNRD1 (O62768)
- Homo sapiens (Human): TXNRD1 (Q16881)
- Mus musculus (Mouse): Txnrd1 (Q9JMH6)
- Pongo abelii (Sumatran orangutan) (Pongo pygmaeus abelii): TXNRD1 (Q5NVA2)
- Rattus norvegicus (Rat): Txnrd1 (O89049)
- Sus scrofa (Pig): TXNRD1 (Q9MYY8)
